Zeaxanthin metabolic pathway in plants
QTL Mapping of Zeaxanthin Content in Sweet Corn Using Recombinant Inbred Line Population across Different Environments. Yahui Zhang, et al. Plants (Basel). 2023 Oct;12(19). PMC10575089, F1

Zeaxanthin metabolic pathway in plants. Enzymatic reactions are represented by arrows. The dashed arrow represents several enzymatic reactions. Enzymes are indicated in blue text. GGPP, geranylgeranyl diphosphate; PSY, phytoene synthase; PDS, phytoene desaturase; ZDS, ζ-carotene desaturase; CRTISO, carotenoid isomerase; ζ-carotene isomerase; LCYE, lycopene ε-cyclase; LCYB, lycopene β-cyclase; β-OHase, β-carotene hydroxylase; ε-OHase, ε-carotene hydroxylase; ZEP, zeaxanthin epoxidase; VDE, violaxanthin de-epoxidase; NXS, neoxanthin synthase; CCD, carotenoid cleavage dioxygenase; NCED, 9-cis-epoxycarotenoid dioxygenase; and ABA, abscisic acid.
